Organism: Bacillus thuringiensis subsp. konkukian (strain 97-27)

Sub-pathway: L-leucine from 3-methyl-2-oxobutanoate
Step 1 of 4: 2-isopropylmalate synthase, gene leuA (BT9727_1284), UniProt Q6HLF3, EC 2.3.3.13
  3-methyl-2-oxobutanoate + acetyl-CoA + H2O = (2S)-2-isopropylmalate + CoA + H(+) [RHEA:21524]
  Cofactors: Mn(2+)
  Location: Cytoplasm
  Function: Catalyzes the condensation of the acetyl group of acetyl-CoA with 3-methyl-2-oxobutanoate (2-ketoisovalerate) to form 3-carboxy-3-hydroxy-4-methylpentanoate (2-isopropylmalate).
  Evidence for the pathway: by sequence model
Step 2 of 4: 3-isopropylmalate dehydratase large subunit, gene leuC (BT9727_1286), UniProt Q6HLF1, EC 4.2.1.33
  (2R,3S)-3-isopropylmalate = (2S)-2-isopropylmalate [RHEA:32287]
  Cofactors: [4Fe-4S] cluster
  Evidence for the pathway: by sequence model
Step 2 of 4: 3-isopropylmalate dehydratase small subunit, gene leuD (BT9727_1287), UniProt Q6HLF0, EC 4.2.1.33
  (2R,3S)-3-isopropylmalate = (2S)-2-isopropylmalate [RHEA:32287]
  Function: Catalyzes the isomerization between 2-isopropylmalate and 3-isopropylmalate, via the formation of 2-isopropylmaleate.
  Evidence for the pathway: by sequence model
Step 3 of 4: 3-isopropylmalate dehydrogenase, gene leuB (BT9727_1285), UniProt Q6HLF2, EC 1.1.1.85
  (2R,3S)-3-isopropylmalate + NAD(+) = 4-methyl-2-oxopentanoate + CO2 + NADH [RHEA:32271]
  Cofactors: Mg(2+), Mn(2+)
  Location: Cytoplasm
  Evidence for the pathway: by sequence model

Pathway: L-leucine biosynthesis (amino-acid biosynthesis) in Bacillus thuringiensis subsp. konkukian (strain 97-27).
